AK1 (adenylate kinase 1)
Signalling relations curated in SPIKE. Organism: Homo sapiens.

Interacts with: KMT2C (Y2H) [PMID 17145710, 17353931]; FHL2 (IP) [PMID 16713569]